MNXR170943: nepetalactol monooxygenase

Reaction: 7-deoxyloganetate (MNXM10416) + 3 oxidized [NADPH--hemoprotein reductase] (MNXM1090406) + 4 H2O (WATER) = 3 reduced [NADPH--hemoprotein reductase] (MNXM1090405) + (+)-cis-trans-nepetalactol (MNXM735327) + 3 O2 (MNXM735438)
Not balanced or not checked.
Compounds:
- 7-deoxyloganetate (MNXM10416; chebi:76846), C10H13O4, charge -1, SMILES C[C@H]1CC[C@@H]2C(C(=O)[O-])=CO[C@@H](O)[C@@H]21
- oxidized [NADPH--hemoprotein reductase] (MNXM1090406; rheaG:11965)
- H2O (WATER; mnx:WATER), H2O, charge 0, SMILES [H]O[H]
- reduced [NADPH--hemoprotein reductase] (MNXM1090405; rheaG:11964)
- (+)-cis-trans-nepetalactol (MNXM735327; chebi:26), C10H16O2, charge 0, SMILES CC1=CO[C@@H](O)[C@H]2[C@@H]1CC[C@@H]2C
- O2 (MNXM735438; chebi:15379), O2, charge 0, SMILES O=O
EC numbers: 1.14.14.161 (nepetalactol monooxygenase)

The same reaction in each source database:
- Rhea 57560: (+)-cis-trans-nepetalactol + 3 reduced [NADPH--hemoprotein reductase] + 3 O2 = 7-deoxyloganetate + 3 oxidized [NADPH--hemoprotein reductase] + 4 H2O + 4 H(+)
